HSPBAP1 (HSPB (heat shock 27kDa) associated protein 1)
Signalling relations curated in SPIKE. Organism: Homo sapiens.

- Interacts with: PTN (IP) [PMID 16169070, 16713569]